Biosynthesis of ansamycins (KEGG pathway; reactions matched in BKMS-react)

1. S-adenosyl-L-methionine + 27-O-demethylrifamycin SV = S-adenosyl-L-homocysteine + rifamycin SV
   enzyme: 27-O-demethylrifamycin SV methyltransferase (EC 2.1.1.315)
   note: Rif-orf14; natural substrates
   ids: KEGG R06998; MetaCyc RXN-9611; BRENDA BR51221
2. UDP-glucose + NAD+ <=> UDP-3-ketoglucose + NADH + H+
   enzyme:  (EC 1.1.1);  (EC 1.1.1.M53)
   note: natural substrates
   ids: KEGG R06594; MetaCyc RXN-9578
3. Iminoerythrose 4-phosphate + Phosphoenolpyruvate + H2O <=> AminoDAHP + Orthophosphate
   enzyme:  (EC 2.5.1); no enzyme assigned
   note: aminoDAHP synthase, RifH; natural substrates
   ids: KEGG R06591; MetaCyc RXN-9584
4. Acetyl-CoA + 27-O-Demethyl-25-O-desacetylrifamycin SV <=> CoA + 27-O-Demethylrifamycin SV
   enzyme: no enzyme assigned;  (EC 2.3.1)
   note: natural substrates
   ids: KEGG R06997; MetaCyc RXN-9610
5. UDP-3-ketoglucose + L-Glutamate <=> UDP-kanosamine + 2-Oxoglutarate
   enzyme:  (EC 2.6.1)
   note: natural substrates
   ids: KEGG R06586
6. Aminofructose 6-phosphate + D-Ribose 5-phosphate <=> Iminoerythrose 4-phosphate + Sedoheptulose 7-phosphate
   enzyme: transketolase (EC 2.2.1.1) [Homo sapiens TKTL1, TKTL2, TKT; Mus musculus Tktl1, Tktl2, Tkt; Saccharomyces cerevisiae S288C TKL1, TKL2; Escherichia coli K-12 tktA, tktB; Arabidopsis thaliana TKL-1, TKL-2; Bacillus subtilis subsp. subtilis str. 168 tkt]
   note: transketorase; natural substrates
   ids: KEGG R06590
7. Proansamycin X <=> Protorifamycin I
   enzyme: no enzyme assigned
   note: unclear reaction; natural substrates
   ids: KEGG R06597
8. Proansamycin X <=> 34a-Deoxy-rifamycin W
   enzyme: no enzyme assigned
   note: unclear reaction; natural substrates
   ids: KEGG R06599
9. Rifamycin <=> Rifamycin B
   enzyme: no enzyme assigned
   note: unclear reaction; natural substrates
   ids: KEGG R06600
10. Rifamycin <=> Rifamycin S
   enzyme: no enzyme assigned
   note: natural substrates
   ids: KEGG R06999
11. AminoDAHP <=> AminoDHQ + Orthophosphate
   enzyme: no enzyme assigned;  (EC 4.2.1.M26)
   note: aminoDHQ synthase, RifG Asm47; natural substrates
   ids: KEGG R06592; MetaCyc RXN-9585
12. UDP-kanosamine <=> Kanosamine
   enzyme: no enzyme assigned
   note: RifM, Asm45; natural substrates
   ids: KEGG R06587
13. 34a-Deoxy-rifamycin W <=> Rifamycin W
   enzyme: no enzyme assigned
   note: natural substrates
   ids: KEGG R06991
14. AminoDHQ <=> 5-Amino-5-deoxy-3-dehydroshikimate + H2O
   enzyme:  (EC 4.2.1.M25); no enzyme assigned
   note: aminoDHQ dehydratase, RifJ Asm23; natural substrates
   ids: KEGG R06593; MetaCyc RXN-9586
15. ATP + kanosamine = ADP + kanosamine 6-phosphate
   enzyme: kanosamine kinase (EC 2.7.1.179)
   note: kanosamine 6-kinase, RifN Asm22; natural substrates
   ids: KEGG R06588; MetaCyc RXN-9581; SABIO-RK 6163; BRENDA BR50542
16. Rifamycin W <=> Rifamycin W-hemiacetal
   enzyme: no enzyme assigned
   note: natural substrates
   ids: KEGG R06992
17. Rifamycin W <=> Rifamycin Z
   enzyme: no enzyme assigned
   note: natural substrates
   ids: KEGG R06993
18. 5-amino-5-deoxy-3-dehydroshikimate = 3-amino-5-hydroxybenzoate + H2O
   enzyme: 3-amino-5-hydroxybenzoate synthase (EC 4.2.1.144)
   note: AHBA synthase, RifK Asm24; natural substrates
   ids: KEGG R06595; MetaCyc RXN-9587; BRENDA BR50552
19. Kanosamine 6-phosphate <=> Aminofructose 6-phosphate
   enzyme: no enzyme assigned;  (EC 5.3.1)
   note: phosphoglucose isomerase; natural substrates
   ids: KEGG R06589; MetaCyc RXN-9582
20. Rifamycin W-hemiacetal <=> Demethyl-desacetyl-rifamycin S
   enzyme: no enzyme assigned
   note: natural substrates
   ids: KEGG R06994
21. Rifamycin Z <=> Demethyl-desacetyl-rifamycin S
   enzyme: no enzyme assigned
   note: natural substrates
   ids: KEGG R06995
22. Demethyl-desacetyl-rifamycin S <=> 27-O-Demethyl-25-O-desacetylrifamycin SV
   enzyme: no enzyme assigned
   note: natural substrates
   ids: KEGG R06996
Gene names in square brackets are Swiss-Prot proteins with that EC number.